# References for The Cascaded Hydrated Acid Cation Channel (CHACC) Family (TC 1.D.327)

Xin, P., H. Yuan, L. Zhang, Q. Zhu, X. Ning, Y. Song, Y. Shu, and Y. Sun. (2024). A unimolecular artificial cation channel based on cascaded hydrated acid groups. J Mater Chem B 12: 10835-10838.